Compound: 2-Methyl-4-chlorophenoxybutyric acid
KEGG compound C18529
Also called: MCPB

Properties
Formula: C11H13ClO3
Exact mass: 228.0553
Mol weight: 228.67

Classification
Pesticides > Pesticides > Herbicides > Phenoxy herbicides

Cross-references
CAS: 94-81-5
PubChem: 124489203
